Organism: Rattus norvegicus
Source: miRTarBase
Content: experimentally tested microRNA to target interactions; genes are those of the organism named

Repressed targets with strong evidence (1):
- Pten (phosphatase and tensin homolog): Luciferase reporter assay, Western blotting, Immunofluorescence, qRT-PCR; PMID 33230431

microRNA: rno-miR-301a-3p
